sordarial biosynthetic gene cluster from Neurospora crassa OR74A (MIBiG BGC0002729)

Organism: Neurospora crassa OR74A (NCBI taxon 367110)
Biosynthetic class: PKS
Locus: CM002236.1, positions 8673829-8701327. Evidence linking the locus to the compound: Heterologous expression
Annotation: completeness unknown, quality questionable.

Compounds
sordarial

Genes, in cluster order
NCU02926 (EAA36372.1; 500 aa, + strand): hypothetical protein. predicted role: biosynthetic, additional
fbm-1 (NCU02925, EAA36371.1; 448 aa, - strand): fruiting body maturation-1. predicted role: other
NCU02924 (EAA36370.1; 342 aa, - strand): epoxide hydrolase. predicted role: biosynthetic, additional; domains PF00561, Abhydrolase_6
NCU02923 (EAA36369.1; 254 aa, - strand): hypothetical protein. predicted role: biosynthetic, additional
NCU02922 (EAA36368.1; 290 aa, + strand): short-chain dehydrogenase/reductase. predicted role: biosynthetic, additional
NCU02921 (EAA36367.1; 196 aa, - strand): cupin domain-containing protein
NCU02920 (EAA36366.3; 272 aa, - strand): short-chain dehydrogenase/reductase SDR. predicted role: biosynthetic, additional; domain order PKS_KR
NCU02919 (EAA36365.1; 196 aa, + strand): cupin domain-containing protein
pks-6 (NCU02918, EAA36364.1; 2382 aa, + strand): polyketide synthase 6. predicted role: biosynthetic; domain order PKS_KS(Iterative-KS) - PKS_AT - PKS_DH - PKS_ER - PKS_KR - PKS_PP
NCU02917 (EAA36363.2; 233 aa, + strand): hypothetical protein

References: PMID 30908040